# [methyl-Co(III) tetramethylammonium-specific corrinoid protein]---coenzyme M methyltransferase
EC 2.1.1.253
Class: Transferases > Transferring one-carbon groups > Methyltransferases
Systematic name: methylated tetramethylammonium-specific corrinoid protein:CoM methyltransferase
Also called: methyltransferase 2 (ambiguous); mtqA (gene name)

[Reaction]
* a [methyl-Co(III) tetramethylammonium-specific corrinoid protein] + CoM = methyl-CoM + a [Co(I) tetramethylammonium-specific corrinoid protein]

[Reactions in KEGG]
* Coenzyme M + Methyl-Co(III) corrinoid protein <=> 2-(Methylthio)ethanesulfonate + Co(I) corrinoid protein (R10000)

[Substrates]
* [methyl-Co(III) tetramethylammonium-specific corrinoid protein]; CoM

[Products]
* methyl-CoM; [Co(I) tetramethylammonium-specific corrinoid protein]

[Comment]
* The enzyme, which is involved in methanogenesis from tetramethylammonium, catalyses the transfer of a methyl group from a corrinoid protein (see EC 2.1.1.252, tetramethylammonium---corrinoid protein Co-methyltransferase), where it is bound to the cobalt cofactor, to CoM, forming the substrate for EC 2.8.4.1, coenzyme-B sulfoethylthiotransferase, the enzyme that catalyses the final step in methanogenesis.

[History]
* EC 2.1.1.253 created 2012

[References]
* Asakawa S et al. Tetramethylammonium:coenzyme M methyltransferase system from methanococcoides sp Arch Microbiol 170:220-6 (1998) PMID:9732435
